Aldo (made or released through CYP11B2)
Organism: Homo sapiens

Receptors in cell-cell communication lists:
NR3C1 (Glucocorticoid receptor): listed by CellChatDB v2; Aldo signalling; non-protein signaling; PMID 28116713
NR3C2 (Mineralocorticoid receptor): listed by CellChatDB v2; Aldo signalling; non-protein signaling; PMID 28116713